CCNT1 (cyclin T1)
Signalling relations curated in SPIKE. Organism: Homo sapiens.

- Member of: P-TEFb(Cyclin T1:Cdk9) complex (complex); P-TEFb complex (complex)
- Interacts with: TP73 (IP) [PMID 16135803]; CDK9 [PMID 9491887]; GRN (IP) [PMID 16713569]